Tyrosine-protein phosphatase non-receptor type 13 (PTPN13, UniProt Q12923)

Organism: Homo sapiens
EC: 3.1.3.48

Regulation
Tyrosine-protein phosphatase non-receptor type 13 inhibits (-) Caspase-8
Tyrosine-protein phosphatase non-receptor type 13 inhibits (-) Fas associated factor 1

Function
Tyrosine phosphatase which regulates negatively FAS-induced apoptosis and NGFR-mediated pro-apoptotic signaling.